Chemotaxis protein CheY (cheY, b1882, UniProt P0AE67)

Organism: Escherichia coli K-12 MG1655
General function: protein acetylation
Specific function: Involved in the transmission of sensory signals from the chemoreceptors to the flagellar motors. In its active (phosphorylated or acetylated) form, CheY exhibits enhanced binding to a switch component, FliM, at the flagellar motor which induces a change from counterclockwise to clockwise flagellar rotation. Overexpression of CheY in association with MotA and MotB improves motility of a ycgR disruption, suggesting there is an interaction (direct or indirect) between the c-di-GMP-binding flagellar brake protein and the flagellar stator.

Gene Ontology
Function: acetyltransferase activity; bacterial-type flagellum-dependent cell motility; chemotaxis; cytoplasm; internal peptidyl-lysine acetylation; magnesium ion binding; phosphorelay signal transduction system; protein acetylation